microRNA: hsa-miR-4420
Species: Homo sapiens
Database: DIANA-TarBase

Experimentally supported targets (11):
NRAS RAP2C SOCS4 MOB3A RCHY1 BIRC3 RFX7 KIAA0232 ABL1 TWF1 BTG2
